Possible Homo sapiens genes, matched automatically to the figure's text: TRPV1, MT-CO2, NGF
Possible Mus musculus genes, matched automatically to the figure's text: crf, Par2, Trpv1, mt-Co2, Ngf, Il1

Caption: Possible mechanisms by which mast cells are involved in visceral hypersensitivity. A: Mast cells secrete the neuropeptide CRF, which modulates macrophage release of inflammatory cytokines. This action can affect the colonic mucosa, reducing expression of the tight junction protein claudin-2. It can also act on DRG nerve endings, increasing sensitivity. B: Mast cells release trypsin, which binds to PAR2 receptors on intestinal epithelial cells. This activates the ERK 1/2 and β-arrestin signaling pathway, affecting the distribution of tight junction proteins on the cell surface. This leads to impaired intestinal barrier function, further contributing to visceral hypersensitivity. C: Histamine and trypsin from the gut microbiota activate mast cells to release PEG2. PEG2 binds to EP receptors on DRG nerve endings, sensitizing TRPV1 and sodium channels. D: Metabolites from gut microbiota induce mast cell degranulation, releasing tryptase and histamine that act on DRG nerve endings to sensitize TRPV1/TRPV4/TRPA1 receptors. E: Mast cell-secreted NGF acts on TrKA in DRG neurons, thereby sensitizing TRPV1 and sodium channels. This Figure was created by Figdraw
Paper: Reviewing the Peripheral and Central Mechanisms of Visceral Hypersensitivity in Intestinal Disorders. Wenhui Tang, et al. Int J Med Sci. 2026;23(3). PMC12965073, F1
Pathway figure: Possible mechanisms by which mast cells are involved in visceral hypersensitivity
